threonine deaminase (Threonine dehydratase biosynthetic, ilvA, UniProt P04968)

Organism: Escherichia coli K-12
EC: 4.3.1.19
Copies in the complex: 4

Reactions catalysed
L-Threonine => Hydrogen Ion + Water +  (2Z)-2-aminobut-2-enoate

Function
Involved in catalytic activity. Catalyzes the formation of alpha-ketobutyrate from threonine in a two-step reaction. The first step is a dehydration of threonine, followed by rehydration and liberation of ammonia. Deaminates L-threonine, but also L-serine to a lesser extent.